Pathway figure: Human papillomavirus type 18 E5 oncogene supports cell cycle progression and impairs epithelial differentiation by modulating growth factor receptor signalling during the virus life cycle
Paper: Human papillomavirus type 18 E5 oncogene supports cell cycle progression and impairs epithelial differentiation by modulating growth factor receptor signalling during the virus life cycle. Christopher W. Wasson, et al. Oncotarget. 2017 Nov 28;8(61):103581-103600. PMC5732752, Figure 9
Text mining of the figure suggests these Homo sapiens genes: GSK3B, CCNB1, GAPDH, FRS2

Caption: (A) Schematic showing the KGFR signalling pathway and target of the pharmacological inhibitor. (B) Control (vehicle only) keratinocytes were differentiated in high calcium media and lysed after 48 hours. Parallel cultures of E5KO keratinocytes were treated with 30 nM of a KGFR kinase inhibitor (PD173074). Lysates were analysed for the phosphorylated forms of FRS2α, AKT, GSK3α/β, cytokeratin 1 (K1) and cyclin B1 by immunoblot.
